MCTS1 (MCTS1 re-initiation and release factor)
Homo sapiens, PhosphoSitePlus regulatory sites

Protein type: Cell cycle regulation; Tumor suppressor
UniProt: Q9ULC4

Modified sites with a known effect (1):
- T81 phosphorylation: REGPFYPtLRLLHKY | domain Pre-PUA | process: cell growth, induced | PMID 17016429
